Glycolysis in Coccidioides immitis (strain RS) (Valley fever fungus)

Class: Carbohydrate degradation

Sub-pathway: D-glyceraldehyde 3-phosphate and glycerone phosphate from D-glucose
Step 4 of 4: Putative fructose-bisphosphate aldolase, gene CIMG_05755, UniProt P0CJ44, EC 4.1.2.13
  beta-D-fructose 1,6-bisphosphate = D-glyceraldehyde 3-phosphate + dihydroxyacetone phosphate [RHEA:14729]
  Cofactors: Zn(2+)

Sub-pathway: D-glyceraldehyde 3-phosphate from glycerone phosphate
Step 1 of 1: Putative triosephosphate isomerase, gene CIMG_07933, UniProt P0CL22, EC 5.3.1.1
  D-glyceraldehyde 3-phosphate = dihydroxyacetone phosphate [RHEA:18585]
  Location: Cytoplasm
  Evidence for the pathway: by sequence model

Sub-pathway: pyruvate from D-glyceraldehyde 3-phosphate
Step 1 of 5: Glyceraldehyde-3-phosphate dehydrogenase, gene GPD, UniProt Q1DTF9, EC 1.2.1.12
  D-glyceraldehyde 3-phosphate + phosphate + NAD(+) = (2R)-3-phospho-glyceroyl phosphate + NADH + H(+) [RHEA:10300]
  Location: Cytoplasm
